CXCR1: innate immunity interactions
Curated in InnateDB. Organism: Homo sapiens.

- CXCR1 physically associates with APH1 (physical association). bioluminescence resonance energy transfer, epithelial cell, embryonic kidney cell line, PMID 24914212
- CXCR1 physically associates with APH1 (physical association). coimmunoprecipitation, fibroblast, kidney, PMID 24914212
- CXCR1 physically associates with BSG, PSEN1, MMP1 (complex assembly). experimental knowledge based, PMID 24914212
- CXCR1 physically associates with PSEN1 (physical association). bioluminescence resonance energy transfer, epithelial cell, embryonic kidney cell line, PMID 24914212
- PAR2 physically associates with TMED2, NCSTN (complex assembly). experimental knowledge based, PMID 24914212